Organism: Homo sapiens
Source: ICELLNET complex, subfamily

Members (9):
- IL17A, IL17B, IL17C, IL17F, IL17RA, IL17RB, IL17RC, IL17RE, IL25

Category: IL17 family